conserved hypothetical protein (PA2072)

Organism: Pseudomonas aeruginosa PAO1
Location: Cytoplasmic Membrane
General function: signal transduction
Specific function: signal transducer activity

Gene Ontology
Function: signal transducer activity
Process: signal transduction